Pathway figure: Pathway diagrams of differential metabolites related to the cytidine synthesis pathway in the comparison groups: A glycolytic pathway; B TCA cycle; C cytidine synthesis pathways
Paper: Increased distribution of carbon metabolic flux during de novo cytidine biosynthesis via attenuation of the acetic acid metabolism pathway in Escherichia coli. Tong Ye, et al. Microb Cell Fact. 2025;24(NA). PMC11792562, F5
Automatic matches of the figure's words to Homo sapiens gene names (unchecked): SDHA, SDHB, SDHC, SDHD

Caption: Pathway diagrams of differential metabolites related to the cytidine synthesis pathway in the comparison groups: A glycolytic pathway; B TCA cycle; C cytidine synthesis pathways. Each pathway is colour-coded to reflect the corresponding comparison groups. In the figure, K denotes strain K12, B denotes strain K12ΔpoxB, and A denotes strain K12ΔpoxBΔpta. “UP” indicates upregulation of metabolite levels, and “DOWN” indicates downregulation of metabolite levels
